RHEA:88099: undecanal + NAD(+) + H2O = undecanoate + NADH + 2 H(+)

Left side:
- undecanal: CHEBI:46202; formula C11H22O, charge 0; SMILES CCCCCCCCCCC=O
- NAD(+) [NAD(1−)]: CHEBI:57540; formula C21H26N7O14P2, charge -1; SMILES NC(=O)c1ccc[n+]([C@@H]2O[C@H](COP(=O)([O-])OP(=O)([O-])OC[C@H]3O[C@@H](n4cnc5c(N)ncnc54)[C@H](O)[C@@H]3O)[C@@H](O)[C@H]2O)c1
- H2O [water]: CHEBI:15377; formula H2O, charge 0; SMILES O
Right side:
- undecanoate: CHEBI:32369; formula C11H21O2, charge -1; SMILES CCCCCCCCCCC(=O)[O-]
- NADH [NADH(2−)]: CHEBI:57945; formula C21H27N7O14P2, charge -2; SMILES NC(=O)C1=CN([C@@H]2O[C@H](COP(=O)([O-])OP(=O)([O-])OC[C@H]3O[C@@H](n4cnc5c(N)ncnc54)[C@H](O)[C@@H]3O)[C@@H](O)[C@H]2O)C=CC1
- 2 x H(+) [hydron]: CHEBI:15378; formula H, charge 1; SMILES [H+]
Status: approved, chemically balanced.
Specific form of: a medium-chain fatty aldehyde + NAD(+) + H2O = a medium-chain fatty acid + NADH + 2 H(+) (RHEA:69763)

Enzymes curated in Swiss-Prot (15 proteins, 11 organisms):
- Homo sapiens (Human): ALDH1A1, Aldehyde dehydrogenase 1A1 (P00352; physiological direction left-to-right; experimental; PMID:36966166); ALDH3A1, Aldehyde dehydrogenase 3A1 (P30838; physiological direction left-to-right; experimental; PMID:36966166)
- Bos taurus (Bovine): ALDH3A1, Aldehyde dehydrogenase 3A1 (P30907; physiological direction left-to-right; by similarity); ALDH1A1, Aldehyde dehydrogenase 1A1 (P48644; physiological direction left-to-right; by similarity)
- Canis lupus familiaris (Dog) (Canis familiaris): ALDH3A1, Aldehyde dehydrogenase 3A1 (A3RF36; physiological direction left-to-right; by similarity)
- Equus caballus (Horse): ALDH1A1, Aldehyde dehydrogenase 1A1 (P15437; physiological direction left-to-right; by similarity)
- Gallus gallus (Chicken): ALDH1A1, Aldehyde dehydrogenase 1A1 (P27463; physiological direction left-to-right; by similarity)
- Macaca fascicularis (Crab-eating macaque) (Cynomolgus monkey): ALDH1A1, Aldehyde dehydrogenase 1A1 (Q8HYE4; physiological direction left-to-right; by similarity)
- Mesocricetus auratus (Golden hamster): ALDH1A1, Aldehyde dehydrogenase 1A1 (P86886; physiological direction left-to-right; by similarity)
- Mus musculus (Mouse): Aldh1a1, Aldehyde dehydrogenase 1A1 (P24549; physiological direction left-to-right; by similarity); Aldh3a1, Aldehyde dehydrogenase 3A1 (P47739; physiological direction left-to-right; by similarity)
- Oryctolagus cuniculus (Rabbit): ALDH1A1, Aldehyde dehydrogenase 1A1 (Q8MI17; physiological direction left-to-right; by similarity)
- Ovis aries (Sheep): ALDH1A1, Aldehyde dehydrogenase 1A1 (P51977; physiological direction left-to-right; by similarity)
- Rattus norvegicus (Rat): Aldh3a1, Aldehyde dehydrogenase 3A1 (P11883; physiological direction left-to-right; by similarity); Aldh1a1, Aldehyde dehydrogenase 1A1 (P51647; physiological direction left-to-right; by similarity)

Literature: PMID:36966166
